cyclohexanol degradation

Organisms with evidence: Acinetobacter sp. SE19, Acinetobacter johnsonii, Paenarthrobacter ureafaciens
Source: MetaCyc
The source copy stores no step order; order and directions below are inferred from shared metabolites.

Reactions in order:
1. cyclohexanol + NAD+ => cyclohexanone + NADH + H+ (EC 1.1.1.245; CYCLOHEXANOL-DEHYDROGENASE-RXN)
   enzyme: cyclohexanol dehydrogenase [Acinetobacter sp. SE19], encoded by chnA (Q9F7E0)
2. cyclohexanone + NADPH + H+ + oxygen => ε-caprolactone + NADP+ + H2O (EC 1.14.13.22; CYCLOHEXANONE-MONOOXYGENASE-RXN)
   enzyme: cyclohexanone monooxygenase [Acinetobacter sp. NCIMB9871], encoded by chnB (Q9R2F5); cofactors: FAD
3. ε-caprolactone + H2O => H+ + 6-hydroxyhexanoate (EC 3.1.1.-; 6-HEXANOLIDE-HYDROLYSIS-RXN)
   enzyme: 6-hexanolide hydrolase [Acinetobacter sp. SE19], encoded by chnC (Q9F7D7)
4. 6-hydroxyhexanoate + NAD+ => H+ + 6-oxohexanoate + NADH (EC 1.1.1.258; 6-HYDROXYHEXANOATE-OXIDATION-RXN)
   enzyme: 6-hydroxyhexanoate dehydrogenase [Acinetobacter sp. SE19], encoded by chnD (Q9F7D8)
5. 6-oxohexanoate + H2O + NADP+ => 2 H+ + adipate + NADPH (EC 1.2.1.63; 6-OXOHEXANOATE-OXIDATION-RXN)
   enzyme: 6-oxohexanoate dehydrogenase, gene not recorded
   enzyme: 6-oxohexanoate dehydrogenase [Acinetobacter sp. NCIMB9871], encoded by chnE (ACNJC6_02272)
   enzyme: 6-oxohexanoate dehydrogenase [Arthrobacter sp. KI72], encoded by nylE

Genes (6): chnA, chnB, chnC, chnD, chnE, nylE

Identifier: CYCLOHEXANOL-OXIDATION-PWY
Pathway class: Alcohol Degradation
Expected taxonomic range: Pseudomonadota; Actinobacteria
Key reactions: cyclohexanol dehydrogenase
